MNXR189508: NADH:cob(III)alamine oxidoreductase

Reaction: NADH + 2 Aquacob(III)alamin = 2 Vitamin B12r + 3 H(+) + NAD(+) + 2 H2O
Mass and charge balanced.
Compounds:
- NADH (MNXM10; chebi:57945), C21H27N7O14P2, charge -2, SMILES NC(=O)C1=CN([C@@H]2O[C@H](COP(=O)([O-])OP(=O)([O-])OC[C@H]3O[C@@H](N4C=NC5=C4N=CN=C5N)[C@H](O)[C@@H]3O)[C@@H](O)[C@H]2O)C=CC1
- Aquacob(III)alamin (MNXM1104280; biggM:aqcobal), C62H90CoN13O15P, charge 1, SMILES CC1=C(C)C=C2C(=C1)N=CN2[C@H]1O[C@H](CO)[C@@H](OP(=O)([O-])O[C@H](C)CNC(=O)CC[C@@]2(C)/C3=C(\C)C4=N/C(=C/C5=NC(=C(C)C6=N[C@@](C)([C@@H]([C@@H]2CC(N)=O)N3[Co+][OH2+])[C@@](C)(CC(N)=O)[C@@H]6CCC(N)=O)[C@@](C)(CC(N)=O)[C@@H]5CCC(N)=O)C(C)(C)[C@@H]4CCC(N)=O)[C@H]1O
- Vitamin B12r (MNXM1104738; seedM:cpd00423), C62H87CoN13O14P, charge -1, SMILES CC1=C(C)C=C2C(=C1)N1C=[N+]2[C@H]2O[C@H](CO)[C@@H](OP(=O)([O-])O[C@H](C)CNC(=O)CC[C@@]3(C)C4=C(C)C5=[N+]6C(=CC7=C(CCC(N)=O)[C@](C)(CC(N)=O)C8=C(C)C9=[N+]%10[C@@](C)([C@@H]([C@@H]3CC(N)=O)N4[Co-3]16%10N78)[C@@](C)(CC(N)=O)[C@@H]9CCC(N)=O)C(C)(C)[C@@H]5CCC(N)=O)[C@H]2O
- H(+) (MNXM1; mnx:PROTON), H, charge 1, SMILES [H+]
- NAD(+) (MNXM8; chebi:57540), C21H26N7O14P2, charge -1, SMILES NC(=O)C1=CC=C[N+]([C@@H]2O[C@H](COP(=O)([O-])OP(=O)([O-])OC[C@H]3O[C@@H](N4C=NC5=C4N=CN=C5N)[C@H](O)[C@@H]3O)[C@@H](O)[C@H]2O)=C1
- H2O (WATER; mnx:WATER), H2O, charge 0, SMILES [H]O[H]
EC numbers: 1.16.1.3 (Deleted entry)

The same reaction in each source database:
- BiGG CBL2OR (NADH:cob(III)alamine oxidoreductase): 2 H2O H2O + Nicotinamide adenine dinucleotide + 2 Cob II alamin C62H88CoN13O14P = H+ + Nicotinamide adenine dinucleotide - reduced + 2 Aquacob(III)alamin
